A mathematical model
Converted automatically from a diagram. The converter did not recognize some arrows, so a reaction below may stand for an inhibition or another kind of link.


Species
- CYP4A22: symbol species_0; initial 0; Ensembl ENSG00000162365. Homology Mapping from Mus musculus to Homo sapiens: Original ID = L:13118
- 11,12-DiHETrE: symbol species_1; initial 0
- PPAR gamma: symbol species_2; initial 0; UniProt P37231 PPARG. AKA Peroxisome proliferator-activated receptor gamma
- 8,9-EpETrE: symbol species_3; initial 0
- CYP4A11: symbol species_4; initial 0; Ensembl ENSG00000187048. Homology Mapping from Mus musculus to Homo sapiens: Original ID = L:13117
- 11,12-EpETrE: symbol species_5; initial 0
- 5,6-EpETrE: symbol species_6; initial 0
- cda99: symbol species_7; initial 0
- CYP2C8: symbol species_8; initial 0; Ensembl ENSG00000138115. Homology Mapping from Mus musculus to Homo sapiens: Original ID = L:13095
- 8,9-DiHETrE: symbol species_9; initial 0
- EPHX2: symbol species_10; initial 0; Ensembl ENSG00000120915. Homology Mapping from Mus musculus to Homo sapiens: Original ID = L:13850
- dc2de: symbol species_11; initial 0
- CYP4F2: symbol species_12; initial 0; Ensembl ENSG00000186115. Homology Mapping from Mus musculus to Homo sapiens: Original ID = L:72054
- 18-HETE: symbol species_13; initial 0
- 20-HETE: symbol species_14; initial 0
- 14,15-EpETrE: symbol species_15; initial 0
- Arachidonic acid: symbol species_16; initial 0
- 16-HETE: symbol species_17; initial 0
- 17-HETE: symbol species_18; initial 0
- CYP2C18: symbol species_19; initial 0; Ensembl ENSG00000108242. Homology Mapping from Mus musculus to Homo sapiens: Original ID = L:72082
- PPARA: symbol species_20; initial 0; Ensembl ENSG00000186951. AKA Peroxisome proliferator-activated receptor alpha Homology Mapping from Mus musculus to Homo sapiens: Original ID = S:P23204
- f0a78: symbol species_21; initial 0
- 5,6-DiHETrE: symbol species_22; initial 0
- 19-HETE: symbol species_23; initial 0
- CYP4F12: symbol species_24; initial 0; Ensembl ENSG00000186204. Homology Mapping from Mus musculus to Homo sapiens: Original ID = L:64385
- 14,15-DiHETrE: symbol species_25; initial 0

Reactions
1. a52d6: 8,9-EpETrE => dc2de
   PMID 26139350
2. d5d14: 11,12-EpETrE => dc2de
   PMID 26139350
3. b6edb: 14,15-EpETrE => dc2de
   PMID 26139350
4. id2865297d (biochemical reaction): 8,9-EpETrE => 8,9-DiHETrE
   catalyst: EPHX2
5. id9fe5070c (biochemical reaction): 11,12-EpETrE => 11,12-DiHETrE
   catalyst: EPHX2
6. id4909f39f (biochemical reaction): Arachidonic acid => 17-HETE
   catalyst: f0a78
7. id5d139890 (biochemical reaction): Arachidonic acid => 20-HETE
   catalyst: f0a78
8. idde5d8fc1 (biochemical reaction): Arachidonic acid => 18-HETE
   catalyst: f0a78
9. id807d2b62: 5,6-EpETrE => dc2de
   PMID 26139350
10. idf1b93507 (biochemical reaction): Arachidonic acid => 5,6-EpETrE
   catalyst: cda99
11. id322f45ac (biochemical reaction): Arachidonic acid => 19-HETE
   catalyst: f0a78
12. idddc31b27 (biochemical reaction): 14,15-EpETrE => 14,15-DiHETrE
   catalyst: EPHX2
13. id650f47f7 (biochemical reaction): Arachidonic acid => 14,15-EpETrE
   catalyst: cda99
14. idbf713d70: Arachidonic acid => 11,12-EpETrE
   catalyst: cda99
15. idbdbcda3d (biochemical reaction): Arachidonic acid => 8,9-EpETrE
   catalyst: cda99
16. id918cf136 (biochemical reaction): 5,6-EpETrE => 5,6-DiHETrE
   catalyst: EPHX2
17. iddc59d892 (biochemical reaction): Arachidonic acid => 16-HETE
   catalyst: f0a78

This is WP4720 (SBML model, repository egonw/lipidmaps-wp-curation).

Publication: PMID 20923771

This pathway is inspired by the LIPID MAPS>Eicosanoids Pathway expended pathway display [https://lipidmaps.org/resources/pathways/vanted.php] and extended with the bottom left side of Figure 1 from Dennis and Norris (2015 [https://www.ncbi.nlm.nih.gov/pubmed/26139350]). Eicosanoids are a large group of compounds metabolised from arachidonic acid (AA), either via cyclooxygenases (COX)[https://www.wikipathways.org/index.php/Pathway:WP4347], lipooxygenases(LOX)[https://www.wikipathways.org/index.php/Pathway:WP4348], or cytochrome P450 monooxygenases (CYP)[https://www.wikipathways.org/index.php/Pathway:WP4349]. This pathway visualises the third route, via CYP.
Orange boxes represent peroxisome-proliferator activating receptors (PPARs) potentially activated by the eicosanoids. This pathway was inferred from Mus musculus pathway [WP4349_106330.gpml] with a 64.0% conversion rate. New PW, homology converted
[CATALYSIS:idbf713d70] Invalid interaction type. [STIMULATION:d5d14] Invalid interaction type. [STIMULATION:b6edb] Invalid interaction type. [STIMULATION:id807d2b62] Invalid interaction type. [STIMULATION:a52d6] Invalid interaction type. [PositiveInfluenceReaction:idbf713d70] Reaction should contain only one reactant and one product. [Complex:ce040] Empty element is invalid [Complex:d5816] Empty element is invalid